Coronopilin
KEGG compound C09381

[Properties]
- Formula: C15H20O4
- Exact mass: 264.1362
- Mol weight: 264.32

[Classification]
- Phytochemical compounds > Terpenoids > Sesquiterpenoids (C15) > Pseudoguaianolide

[Cross-references]
- CAS: 2571-81-5
- PubChem: 11572
- ChEBI: 3888
- KNApSAcK: C00003239
- J-GLOBAL: J15.091F
